acyl-ACP thioesterase pathway

Organism: Mus musculus
Source: MouseCyc (gene list; steps from MetaCyc)

Identifier: PWY-5142
Synonyms: acyl-ACP thioesterase pathway; acyl-[acp] thioesterase pathway
Pathway class: Fatty Acid and Lipid Biosynthesis
Linked pathways: a fatty acid -> long-chain fatty acid activation
Expected taxonomic range: Eukaryota; Bacteria; Archaea
References: PMID 12061798, 11337402

Summary (from the reference record of this pathway):
Acyl-ACP thioesterase releases free fatty acids from Acyl-ACPs, synthesized from de novo fatty acid biosynthesis (see fatty acid elongation -- saturated). The reaction terminates fatty acid biosynthesis. In plants, fatty acid biosynthesis occurs in the plastid and thus requires plastid-localized acyl-ACP thioesterases. The main products of acyl-ACP thioesterase are oleate (C18:0) and to a lesser extent palmitate (C16:0) in the vegetative tissues of all plants. The released free fatty acids are re-esterified to coenzyme A in the plastid envelope and exported out of plastid.

There are two isoforms of acyl-ACP thioesterase, FatA and FatB. Substrate specificity of these isoforms determines the chain length and level of saturated fatty acids in plants. The highest activity of FatA is with C18:1-ACP. FatA has very low activities towards other acyl-ACPs when compared with C18:1-ACP. FatB has highest activity with C16:0-ACP. It also has significant high activity with C18:1-ACP, followed by C18:0-ACP and C16:1-ACP. Kinetics studies of FatA and FatB indicate that their substrate specificities with different acyl-ACPs came from the Kcat values, rather than from Km. Km values of the two isoforms with different substrates are similar, in the micromolar order. Domain swapping of FatA and FatB indicates the N-terminus of the isoforms determines their substrate specificities [PMID 12061798]. For those plants which predominantly accumulate medium-chain length saturated fatty acids in seeds, they evolved with specialized FatB and/or FatA thioesterases [PMID 11337402]. For example, laurate (12:0) is the predominant seed oil in coconut. Correspondingly, the medium-chain specific acyl-ACP thioesterase activity was detected in coconut seeds.

Reaction steps:
1. an acyl-[acyl-carrier protein] + H2O => a fatty acid + a soluble [acyl-carrier protein] + H+ (EC 3.1.2.14; RXN-7902)

Genes (1): Fasn
